Ortholog: hydrogenase maturation protein HypF
KEGG ortholog K04656
Symbol: hypF

Functional classification:
- KEGG Orthology (KO) > Not Included in Pathway or Brite > Unclassified: genetic information processing > Protein processing

Genes in model organisms:
- Escherichia coli K-12 MG1655: hypF
- Synechocystis sp. PCC 6803: hypF

Cross-references:
- COG: COG0068

References:
- Hansel A et al. Cloning and characterisation of a hyp gene cluster in the filamentous cyanobacterium Nostoc sp. strain PCC 73102. FEMS Microbiol Lett 201:59-64 (2001) doi:10.1111/j.1574-6968.2001.tb10733.x
